Lipoprotein biosynthesis (diacylglyceryl transfer) in Neisseria meningitidis serogroup A / serotype 4A (strain DSM 15465 / Z2491)

Class: Protein modification

Member: Phosphatidylglycerol--prolipoprotein diacylglyceryl transferase, gene lgt (NMA1273), UniProt Q9JUK4, EC 2.5.1.145
  L-cysteinyl-[prolipoprotein] + a 1,2-diacyl-sn-glycero-3-phospho-(1'-sn-glycerol) = an S-1,2-diacyl-sn-glyceryl-L-cysteinyl-[prolipoprotein] + sn-glycerol 1-phosphate + H(+) [RHEA:56712]
  Location: Cell inner membrane; Multi-pass membrane protein
  Function: Catalyzes the transfer of the diacylglyceryl group from phosphatidylglycerol to the sulfhydryl group of the N-terminal cysteine of a prolipoprotein, the first step in the formation of mature lipoproteins.
  Evidence for the pathway: by sequence model
